ETFB
Type: protein
Organism: Homo sapiens
Identifier: P38117
Protein name: Electron transfer flavoprotein subunit beta

Curated causal relations that act on it:
ETFBKMT (Electron transfer flavoprotein beta subunit lysine methyltransferase) down-regulates the activity of ETFB by methylation at Lys200 (ATLPNIMkAKKKKIE), Lys203 (PNIMKAKkKKIEVIK).
  Evidence (PMID 25416781; in vitro): Accordingly, we found that METTL20-mediated methylation of ETFβ in vitro reduced its ability to receive electrons from the medium chain acyl-CoA dehydrogenase and the glutaryl-CoA dehydrogenase. In conclusion, the present study establishes METTL20 as the first human KMT localized to mitochondria and suggests that it may regulate cellular metabolism through modulating the interaction between its substrate ETFβ and dehydrogenases.